ThecGAS-MITA/STING-TBK1-IRF3signaling pathway
Beyond interferons: Non-canonical roles of MITA/STING. Liting Zhang, et al. Cell Insight. 2025 Oct;4(5). PMC12375256, F1

ThecGAS-MITA/STING-TBK1-IRF3signaling pathway.(A) A schematic representation of the functional domains of human MITA.(B) A diagrammatic overview illustrating the cGAS-MITA-TBK1-IRF3 signaling cascade. Upon detecting cytosolic double-stranded DNA, cGAMP synthesized by cGAS binds to the ligand-binding domains (LBDs) of the MITA dimer. This interaction is accompanied by a 180° clockwise rotation of the LBDs relative to the transmembrane region. Such a conformational change creates a surface topology conducive to lateral MITA oligomerization. The activation of the MITA polymer induces COPII-mediated vesicular transport through the ERGIC to the Golgi. Consequently, MITA recruits TBK1 through C-terminal tails (CTTs) and facilitates the trans-phosphorylation and activation of TBK1. Once activated, TBK1 phosphorylates the MITA CTT, generating a docking site for IRF3, which is subsequently phosphorylated by TBK1. Phosphorylated IRF3 undergoes dimerization and translocates to the nucleus, where it initiates the transcription of interferon genes (IFN). The COPI complex promotes the retrograde transport of MITA back to the ER, during which SURF4 functions as an adaptor.Abbreviations: CTT, C-terminal tail; ER, endoplasmic reticulum; ERGIC, ER–Golgi intermediate compartment
